Curated chemical-gene interactions, Comparative Toxicogenomics Database
Organism: Homo sapiens

The compound results in increased expression of protein:
- CXCL8, IL4 (PMID 9034685)

Compound: 4-methylcyclohexyl-1,6-dicarboxylic acid anhydride (MeSH C051070)
